heme degradation VI (MetaCyc pathway)

2 reactions in ModelSEED biochemistry, ordered through shared intermediates.

1. 4 O2 + Heme + 2 H+ + 5 Donor-H2 <=> 4 H2O + Formaldehyde + Fe+2 + 5 Acceptor + 10-oxo-delta-bilirubin
  unnamed reaction, rxn43821; EC 1.14.99.48
2. 4 O2 + Heme + 2 H+ + 5 Donor-H2 <=> 4 H2O + Formaldehyde + Fe+2 + 5 Acceptor + 10-oxo-beta-bilirubin
  unnamed reaction, rxn45308

Classes: Heme Degradation; Tetrapyrrole Degradation; Cofactor, Prosthetic Group, Electron Carrier Degradation; Degradation/Utilization/Assimilation